EPS15: pathway-derived functional interactions
Reactome functional interaction network. Organism: Homo sapiens.

EPS15 acts on [activation, same complex, shared input] CBL, GRB2, HGS.
EPS15 acts on [activation] DLL1, JAG1, NOTCH1.
EPS15 acts on [catalysis, same complex, shared input] RPS27A, UBA52, UBB, UBC.
EPS15 acts on and is acted on by [activation, same complex, shared input] EGF, EGFR.
EPS15 inhibits (-) [inhibition, same complex, shared input] AAK1, ADRB2, AP2A1, AP2A2, AP2B1, AP2M1, AP2S1, ARRB1, ARRB2, AVP, AVPR2, CHRM2, CLTA, CLTB, CLTC, CLTCL1, DVL2, FCHO1, FCHO2, FZD4, ITSN1, NECAP1, REPS1, SGIP1, WNT5A.
EPS15 is acted on by [activation] ARF6, ARFGAP1, PPP1CA.
EPS15 is acted on by [catalysis] PTPN3.
EPS15 is acted on by [expression control] JUND.
EPS15 is functionally linked, without direction, to [same complex, same reaction, shared input] EPN1, EPN2, UBQLN2.
EPS15 is functionally linked, without direction, to [same complex, shared input] ACTR2, ACTR3, AGFG1, AMPH, APOB, AREG, ARPC1A, ARPC2, ARPC3, ARPC4, ARPC5, BIN1, BTC, CD3D, CD3G, CD4, CFTR, CTTN, DAB2, DNAJC6, DNM2, EPGN, EPS15L1, EREG, FNBP1, FNBP1L, GAK, GAPVD1, HBEGF, HGF, HIP1, HIP1R, HSPA8, IGF2R, IL7R, KIAA0319, LDLR, LDLRAP1, LRP2, M6PR, MET, OCRL, PACSIN2, PICALM, PIK3C2A, RAB5A, REPS2, SCARB2, SH3GL2, SH3KBP1, SLC18A3, SLC2A8, SNX9, SPRY1, SPRY2, STAM, STAM2, STON2, SYNJ1, SYNJ2, SYT1, SYT2, SYT9, TF, TFRC, TGFA, TGOLN2, TRIP10, VAMP2, VAMP3, VAMP4, VAMP7, VAMP8, WASL.
EPS15 is functionally linked, without direction, to [same reaction] DNM1.